CLDN7 (Homo sapiens): relations recorded in Comparative Toxicogenomics Database
This database curates links between chemicals and genes. Its gene-to-gene pairs are inferred by rule, often only because both genes are linked to the same chemical, so the cited papers may not show a direct effect.

CLDN7 has its expression controlled by INS [PMID 28628672]; NOG [PMID 27188386]; PPARA [PMID 19710929]; TGFB1 [PMID 30165855]; TNF.
CLDN7 is affected by (-)-epigallocatechin 3-gallate [PMID 22079256]; 17beta-estradiol [PMID 30165855]; 3-isobutyl-1-methyl-7H-xanthine [PMID 28628672]; 5-aza-2'-deoxycytidine [PMID 21095227]; 5-azacytidine [PMID 36336710]; Alpinetin [PMID 31676321]; Arsenic [PMID 24349408]; Lactic Acid [PMID 30851411]; N(alpha)-methyl-L-tryptophan [PMID 31054353]; aflatoxin B1 [PMID 22100608, 27153756]; arsenite(3-) [PMID 23974009]; belinostat [PMID 26272509, 27188386]; benzo[a]pyrene [PMID 22228805, 27901495, 32234424]; bis(2-chloroethyl) sulfide [PMID 25102026]; bis(2-ethylhexyl) phthalate [PMID 31163220]; bisphenol A [PMID 28628672]; butan-1-ol [PMID 29432896]; calcitriol [PMID 26485663]; carbamazepine [PMID 25979313]; cisplatin [PMID 27392435, 36336710]; cyclosporin A [PMID 21865292, 27989131]; dexamethasone [PMID 28628672]; dorsomorphin [PMID 27188386]; entinostat [PMID 26272509, 27188386]; ethanol [PMID 29432896].
CLDN7 is affected by folic acid [PMID 21867686]; hydrogen peroxide [PMID 18661270]; indometacin [PMID 28628672]; leflunomide [PMID 28988120]; mercury dibromide [PMID 26272509, 27188386]; methotrexate [PMID 21678067]; nickel atom [PMID 25583101]; okadaic acid [PMID 30926360]; panobinostat [PMID 26272509, 27188386]; paracetamol [PMID 29067470]; phenylmercury acetate [PMID 26272509, 27188386]; pinostrobin [PMID 37777166]; pirinixic acid [PMID 19710929]; potassium chromate [PMID 22079256]; silicon dioxide [PMID 25895662]; sodium arsenite [PMID 24349408, 29301061]; sodium dodecyl sulfate [PMID 31734321]; sulforaphane [PMID 31838189]; trichostatin A [PMID 24935251, 26272509, 27188386]; valproic acid [PMID 23179753, 23527032, 24383497, 25979313, 26272509, 27188386]; vorinostat [PMID 27188386].